MNXR183071: reaction in the MetaNetX namespace

Reaction: UDP (MNXM1102128) + nLc8Cer (MNXM730992) = UDP-alpha-D-galactose (MNXM1104754) + nLc7Cer (MNXM9255)
Not balanced or not checked.
Compounds:
- UDP (MNXM1102128; chebi:58223), C9H11N2O12P2, charge -3, SMILES O=C1C=CN([C@@H]2O[C@H](COP(=O)([O-])OP(=O)([O-])[O-])[C@@H](O)[C@H]2O)C(=O)N1
- nLc8Cer (MNXM730992; seedM:cpd21556)
- UDP-alpha-D-galactose (MNXM1104754; chebi:66914), C15H22N2O17P2, charge -2, SMILES O=C1C=CN([C@@H]2O[C@H](COP(=O)([O-])OP(=O)([O-])O[C@H]3O[C@H](CO)[C@H](O)[C@H](O)[C@H]3O)[C@@H](O)[C@H]2O)C(=O)N1
- nLc7Cer (MNXM9255; keggG:G00068)

The same reaction in each source database:
- ModelSEED rxn39606: UDP-galactose + nLc7Cer = UDP + nLc8Cer
